Cardiorenal protection of SGLT2 inhibitors—Perspectives from metabolic reprogramming
Cardiorenal protection of SGLT2 inhibitors—Perspectives from metabolic reprogramming. Yue-Ming Gao, et al. eBioMedicine. 2022 Sep;83:104215. PMC9396537, F1

Energy metabolism in the normal heart and failing heart. (a). In the normal heart, FAs are the main substrate for cardiac ATP production, whereas carbohydrates (glucose and lactate), ketone bodies, and BCAAs play a lesser role. (b). In the condition of HF, myocardial substrate utilisation shifts from FAs towards carbohydrates (especially glycolysis). The uncoupling between glycolysis and glucose oxidation, and the diminished cardiac BCAA catabolism, lead to the accumulation of glycolytic intermediates and BCAAs (leucine), activating the mTOR signalling pathway, which contributes to insulin resistance and pathological remodelling. In addition, the myocardium increasingly relies on ketone bodies as an alternative fuel. Nutrient deprivation sensors, including SIRT1 and AMPK, are suppressed in the condition of HF, leading to reduced FAO, impaired mitochondria biogenesis and dynamics, and increased oxidative stress through the effects on downstream transcriptional regulators (mainly PCG-1α). Abbreviations: FFA:free fatty acid; ATP: adenosine triphosphate; ADP: adenosine diphosphate; CD36: cluster of differentiation 36; FABP: fatty acid binding protein; CoA: coenzyme A; FACS: fatty acyl-CoA synthetase; TAG: triglyceride; β-Oxid: β-oxidation; β-OHB: β-hydroxybutyrate; BDH1: β- hydroxybutyrate dehydrogenase-1; SCOT: succinyl-CoA: 3-oxoacid CoA transferase; TCA: tricarboxylic acid; AMPK: adenosine monophosphate-activated protein kinase; GLUT1: glucose transporter 1; GLUT4: glucose transporter 4; HK: hexokinase; G-6-P: glucose-6-phosphate; PEP: phosphoenolpyruvate; PKM2: pyruvate kinase; LDH: lactate dehydrogenase; MCT1 monocarboxylic acid transporter 1; MPC: mitochondrial pyruvate carrier; PDH: pyruvate dehydrogenase; FADH2: flavin adenine dinucleotide; NADH: nicotinamide adenine dinucleotide; OXPHOS: oxidative phosphorylation; Q: coenzyme Q; Cytc: cytochrome c; BCAA: branched-chain amino acid; LIVCS: branched chain amino acid:cation symporter; BCAT: branched-chain amino acid aminotransferase; BCKA: branched-chain ketoacid; BCKDH: branched chain alpha-keto acid dehydrogenase; SIRT1: silent information regulator 1; PGC-1α: peroxisome proliferator-activated receptor-gamma co-activator 1α; PPARα: peroxisome proliferator-activated receptor α; RXR: retinoid X receptors; FAO: fatty acid oxidation; SIRT3: silent information regulator 3; mTOR: mechanistic target of rapamycin; PPP: pentose phosphate pathway; HBP: hexosamine biosynthetic pathway.

Possible Homo sapiens genes, matched automatically to the figure's text: MTOR, CD36, ACY1, BDH1, SIRT1, PPARA, SIRT3
Possible Mus musculus genes, matched automatically to the figure's text: Tag, Mtor, Cd36, Acy1, Bdh1, Sirt1, Ppara, Sirt3, Hk
